A mathematical model

Component environment
  Metin = {200 if time < 2 or time >= 8; 300 if time >= 2 and time < 5; 100 if time >= 5 and time < 8; otherwise 200}
Component Met
  values: Met = 53.5 micromolar
  d(Met)/dtime = V_MS + V_BHMT + Metin - (V_MATI + V_MATIII)
Component AdoMet
  values: AdoMet = 137.6 micromolar
  d(AdoMet)/dtime = V_MATI + V_MATIII - (V_METH + V_GNMT)
Component AdoHcy
  values: AdoHcy = 13.2 micromolar
  d(AdoHcy)/dtime = V_METH + V_GNMT - V_AH
Component Hcy
  values: Hcy = 0.88 micromolar
  d(Hcy)/dtime = V_AH - (V_CBS + V_MS + V_BHMT)
Component V_MATI
  values: V_MATImax = 561 flux, Km_MATI = 41 micromolar, Ki_MATI = 50 micromolar
  V_MATI = V_MATImax / (1 + Km_MATI / Met * (1 + AdoMet / Ki_MATI))
Component V_MATIII
  values: V_MATIIImax = 22870 flux, Km2_MATIII = 21.1 micromolar
  V_MATIII = V_MATIIImax / (1 + Km1_MATIII * Km2_MATIII / (Met^2 + Met * Km2_MATIII))
  Km1_MATIII = 20000 / (1 + 5.7 * (AdoMet / (AdoMet + 600))^2)
Component V_GNMT
  values: V_GNMTmax = 10600 flux, Km_GNMT = 4500 micromolar, Ki_GNMT = 20 micromolar
  V_GNMT = V_GNMTmax / (1 + (Km_GNMT / AdoMet)^2.3) * 1 / (1 + AdoHcy / Ki_GNMT)
Component V_METH
  values: V_METHmax = 4521 flux, Km2_METH_A = 10
  V_METH = V_METHmax / (1 + Km1_METH / AdoMet + Km2_METH_A + Km2_METH_A * Km1_METH / AdoMet)
  Km1_METH = 1 * (1 + AdoHcy / 4)
Component V_MS
  values: five_mTHF = 5.2 micromolar, V_MSmax = 500 flux, Kd_MS = 1 micromolar, Km_Hcy_MS = 0.1 micromolar, Km_five_mTHF_MS = 25 micromolar
  V_MS = V_MSmax * five_mTHF * Hcy / (Kd_MS * Km_Hcy_MS + Km_Hcy_MS * five_mTHF + Km_five_mTHF_MS * Hcy + five_mTHF * Hcy)
Component V_AH
  values: alpha1 = 100 first order rate constant, alpha2 = 10
  V_AH = alpha1 * (AdoHcy - alpha2 * Hcy)
Component V_CBS
  values: beta1 = 1.7 second order rate constant, beta2 = 30 first order rate constant
  V_CBS = (beta1 * (AdoMet + AdoHcy) - beta2) * Hcy
Component V_BHMT
  values: V_BHMTmax = 2500 flux, Km_BHMT = 12 micromolar
  V_BHMT = (0.7 - 0.025 * (AdoMet + AdoHcy - 150)) * V_BHMTmax * Hcy / (Km_BHMT + Hcy)

This is A Mathematical Model of the Methionine Cycle (CellML model, repository ModelEngineering/ExplorerSB).

Publication: PMID 14637052

This model runs in COR and OpenCell and the units are consistent throughout. The model recreates the published results (Figures 4A and 4B), and is able to simulate other figures if the Metin and 5mTHF values are varied.
ABSTRACT: Building on the work of Martinov et al. (2000), a mathematical model is developed for the methionine cycle. A large amount of information is available about the enzymes that catalyse individual reaction steps in the cycle, from methionine to S-adenosylmethionine to S-adenosylhomocysteine to homocysteine, and the removal of mass from the cycle by the conversion of homocysteine to cystathionine. Nevertheless, the behavior of the cycle is very complicated since many substrates alter the activities of the enzymes in the reactions that produce them, and some can also alter the activities of other enzymes in the cycle. The model consists of four differential equations, based on known reaction kinetics, that can be solved to give the time course of the concentrations of the four main substrates in the cycle under various circumstances. We show that the behavior of the model in response to genetic abnormalities and dietary deficiencies is similar to the changes seen in a wide variety of experimental studies. We conduct computational "experiments" that give understanding of the regulatory behavior of the methionine cycle under normal conditions and the behavior in the presence of genetic variation and dietary deficiencies.
The original paper reference is cited below:
A mathematical model of the methionine cycle, Michael C. Reed, H. Frederik Nijhout, Rachel Sparks, and Cornelia M. Ulrich, 2004, Journal of Theoretical Biology, 226, 33-43. PubMed ID: 14637052